MNXR163372: GcvH-L complex formation

Reaction: GcvH protein (MNXM1093000) [side 1] = GcvH protein (MNXM1093000) [side 2]
Mass and charge balanced. Transport between compartments.
Compounds:
- GcvH protein (MNXM1093000; biggM:gcvH)

The same reaction in each source database:
- BiGG sink_GCVHF (GcvH-L complex formation): GcvH protein [model boundary] = GcvH protein [cytosol]
